Reaction class: C1c-C6a:C1d+C5a+*+*-*+*+O6a+O6a:C8y-C8y
KEGG reaction class RC02901 (atom-type changes at the reaction centre, the different atoms and the matched atoms)

[Substrate-product pairs]
4-Chlorobenzoate / 6-Oxo-2-hydroxy-7-(4'-chlorophenyl)-3,8,8,8-tetrachloroocta-2E,4E-dienoate

[Reactions]
6-Oxo-2-hydroxy-7-(4'-chlorophenyl)-3,8,8,8-tetrachloroocta-2E,4E-dienoate <=> 4-Chlorobenzoate (R05472)
